Curated chemical-gene interactions, Comparative Toxicogenomics Database
Organism: Homo sapiens

The compound results in decreased expression of mRNA:
- CCNB1, E2F1, SP1, SP3, ULBP1, VEGFC (PMID 24907531)
- BAX, SQSTM1 (PMID 26079942)

The compound affects the expression of mRNA:
- ATG3, BCL2, MAP1LC3A, NFKB1 (PMID 26079942)

The compound results in increased expression of mRNA:
- BECN1, CDKN1A, TP53 (PMID 26079942)

Interactions in context:
- Deoxyglucose affects the reaction [the compound affects the expression of ATG3 mRNA] (PMID 26079942)
- [the compound co-treated with Deoxyglucose] results in increased expression of ATG4B mRNA (PMID 26079942)
- Deoxyglucose affects the reaction [the compound affects the expression of BCL2 mRNA] (PMID 26079942)
- [bafilomycin A co-treated with Deoxyglucose co-treated with the compound] results in decreased expression of BECN1 protein (PMID 26079942)
- [the compound co-treated with Deoxyglucose] results in increased expression of BECN1 mRNA (PMID 26079942)
- [the compound co-treated with Deoxyglucose] results in increased expression of CDKN1A mRNA (PMID 26079942)
- Deoxyglucose affects the reaction [the compound affects the expression of MAP1LC3A mRNA] (PMID 26079942)
- [the compound co-treated with Deoxyglucose] affects the expression of NFKB1 mRNA (PMID 26079942)
- [bafilomycin A co-treated with Deoxyglucose co-treated with the compound] affects the expression of SQSTM1 protein (PMID 26079942)
- Deoxyglucose inhibits the reaction [the compound results in decreased expression of SQSTM1 mRNA] (PMID 26079942)
- Deoxyglucose promotes the reaction [the compound results in decreased expression of SQSTM1 mRNA] (PMID 26079942)
- [Deoxyglucose co-treated with the compound] results in increased expression of TP53 mRNA (PMID 26079942)
- Deoxyglucose promotes the reaction [the compound results in increased expression of TP53 mRNA] (PMID 26079942)

Effects on cell and tissue processes:
- the compound results in increased autophagy, in HCT116 Cells (PMID 26079942)
- the compound results in increased autophagy, in Ovary, Cell Line, Tumor (PMID 26079942)

Compound: demycarosyl-3D-digitoxosylmithramycin SK (MeSH C576677)
